Organism: Clostridium botulinum (strain 657 / Type Ba4)

Sub-pathway: S-adenosylmethioninamine from S-adenosyl-L-methionine
Step 1 of 1: S-adenosylmethionine decarboxylase proenzyme, gene speH (CLJ_B3649), UniProt C3KUX9, EC 4.1.1.50
  S-adenosyl-L-methionine + H(+) = S-adenosyl 3-(methylsulfanyl)propylamine + CO2 [RHEA:15981]
  Cofactors: pyruvate
  Function: Catalyzes the decarboxylation of S-adenosylmethionine to S-adenosylmethioninamine (dcAdoMet), the propylamine donor required for the synthesis of the polyamines spermine and spermidine from the diamine putrescine.
  Evidence for the pathway: by sequence model

Pathway: S-adenosylmethioninamine biosynthesis (amine and polyamine biosynthesis) in Clostridium botulinum (strain 657 / Type Ba4).
